Pathway: N(7)-methylguanine-tRNA biosynthesis
Organism: Jannaschia sp. (strain CCS1)

Class: tRNA modification

Member: tRNA (guanine-N(7)-)-methyltransferase, gene trmB (Jann_0707), UniProt Q28UI8, EC 2.1.1.33
  guanosine(46) in tRNA + S-adenosyl-L-methionine = N(7)-methylguanosine(46) in tRNA + S-adenosyl-L-homocysteine [RHEA:42708]
  Function: Catalyzes the formation of N(7)-methylguanine at position 46 (m7G46) in tRNA.
  Evidence for the pathway: by sequence model
